An enzyme

Reaction:
* 2 UDP-alpha-D-galactofuranose + alpha-L-rhamnopyranosyl-(1->3)-N-acetyl-alpha-D-glucosaminyl-diphospho-trans,octacis-decaprenol = 2 UDP + beta-D-galactofuranosyl-(1->5)-beta-D-galactofuranosyl-(1->4)-alpha-L-rhamnopyranosyl-(1->3)-N-acetyl-alpha-D-glucosaminyl-diphospho-trans,octacis-decaprenol (overall reaction)
* (1a) UDP-alpha-D-galactofuranose + alpha-L-rhamnopyranosyl-(1->3)-N-acetyl-alpha-D-glucosaminyl-diphospho-trans-octacis-decaprenol = UDP + beta-D-galactofuranosyl-(1->4)-alpha-L-rhamnopyranosyl-(1->3)-N-acetyl-alpha-D-glucosaminyl-diphospho-trans-octacis-decaprenol
* (1b) UDP-alpha-D-galactofuranose + beta-D-galactofuranosyl-(1->4)-alpha-L-rhamnopyranosyl-(1->3)-N-acetyl-alpha-D-glucosaminyl-diphospho-trans-octacis-decaprenol = UDP + beta-D-galactofuranosyl-(1->5)-beta-D-galactofuranosyl-(1->4)-alpha-L-rhamnopyranosyl-(1->3)-N-acetyl-alpha-D-glucosaminyl-diphospho-trans-octacis-decaprenol

Reactions in KEGG:
* UDP-alpha-D-galactofuranose + Rhamnosyl-N-acetyl-glucosaminyl-decaprenyl diphosphate <=> UDP + Glycolipid 3 (R12078)
* UDP-alpha-D-galactofuranose + Glycolipid 3 <=> UDP + Glycolipid 4 (R12079)

Substrates:
* UDP-alpha-D-galactofuranose; alpha-L-rhamnopyranosyl-(1->3)-N-acetyl-alpha-D-glucosaminyl-diphospho-trans,octacis-decaprenol; alpha-L-rhamnopyranosyl-(1->3)-N-acetyl-alpha-D-glucosaminyl-diphospho-trans-octacis-decaprenol; beta-D-galactofuranosyl-(1->4)-alpha-L-rhamnopyranosyl-(1->3)-N-acetyl-alpha-D-glucosaminyl-diphospho-trans-octacis-decaprenol

Products:
* UDP; beta-D-galactofuranosyl-(1->5)-beta-D-galactofuranosyl-(1->4)-alpha-L-rhamnopyranosyl-(1->3)-N-acetyl-alpha-D-glucosaminyl-diphospho-trans,octacis-decaprenol; beta-D-galactofuranosyl-(1->4)-alpha-L-rhamnopyranosyl-(1->3)-N-acetyl-alpha-D-glucosaminyl-diphospho-trans-octacis-decaprenol; beta-D-galactofuranosyl-(1->5)-beta-D-galactofuranosyl-(1->4)-alpha-L-rhamnopyranosyl-(1->3)-N-acetyl-alpha-D-glucosaminyl-diphospho-trans-octacis-decaprenol

Pathways:
* Arabinogalactan biosynthesis - Mycobacterium (map00572)
* Metabolic pathways (map01100)

The enzyme described above: rhamnopyranosyl-N-acetylglucosaminyl-diphospho-decaprenol beta-1,4/1,5-galactofuranosyltransferase
EC 2.4.1.287
Class: Transferases > Glycosyltransferases > Hexosyltransferases
Systematic name: UDP-alpha-D-galactofuranose:alpha-L-rhamnopyranosyl-(1->3)-N-acetyl-alpha-D-glucosaminyl-diphospho-trans,octacis-decaprenol 4-beta/4-beta-galactofuranosyltransferase (configuration-inverting)
Also called: arabinogalactan galactofuranosyl transferase 1; GlfT1

Comment:
* Isolated from the bacteria Mycobacterium tuberculosis and M. smegmatis, the enzyme has dual beta-(1->4) and beta-(1->5) transferase action. Involved in the formation of the cell wall in mycobacteria.

Orthologs:
* rhamnopyranosyl-N-acetylglucosaminyl-diphospho-decaprenol beta-1,3/1,4-galactofuranosyltransferase (glft1, K16649)

History:
* EC 2.4.1.287 created 2012, modified 2017

References:
* Mikusova K et al. Identification of a novel galactosyl transferase involved in biosynthesis of the  mycobacterial cell wall. J Bacteriol 188:6592-8 (2006) PMID:16952951
* Belanova M et al. Galactosyl transferases in mycobacterial cell wall synthesis. J Bacteriol 190:1141-5 (2008) PMID:18055597
